Haloalkane degradation in Rhodococcus rhodochrous

Class: Xenobiotic degradation

Member: Haloalkane dehalogenase, gene dhaA, UniProt P0A3G2, EC 3.8.1.5
  1-haloalkane + H2O = a halide anion + a primary alcohol + H(+) [RHEA:19081]
  Function: Catalyzes hydrolytic cleavage of carbon-halogen bonds in halogenated aliphatic compounds, leading to the formation of the corresponding primary alcohols, halide ions and protons. Expresses halogenase activity against 1-chloroalkanes of chain length C3 to C10, and also shows a very weak activity with 1,2-dichloroethane.
